Magnesium-transporting ATPase, P-type 1 (mgtA, PA4825); also called Mg(2+) transport ATPase, P-type 1

Organism: Pseudomonas aeruginosa PAO1
Location: Cell inner membrane; Multi-pass membrane protein
General function: Involved in hydrolase activity, acting on acid anhydrides, catalyzing transmembrane movement of substances
Specific function: Mediates magnesium influx to the cytosol

Metabolites:
Adenosine triphosphate; ADP; Hydrogen ion; Inorganic phosphate; Magnesium; Nickel; Phosphate; Water

Gene Ontology:
Component: cell part; integral to membrane; intrinsic to membrane; membrane; membrane part
Function: adenyl nucleotide binding; adenyl ribonucleotide binding; ATP binding; ATPase activity, coupled to transmembrane movement of ions; ATPase activity, coupled to transmembrane movement of ions, phosphorylative mechanism; binding; catalytic activity; cation transmembrane transporter activity; di-, tri-valent inorganic cation transmembrane transporter activity; hydrolase activity; hydrolase activity, acting on acid anhydrides; hydrolase activity, acting on acid anhydrides, catalyzing transmembrane movement of substances; inorganic cation transmembrane transporter activity; ion transmembrane transporter activity; magnesium ion transmembrane transporter activity; magnesium-importing ATPase activity; nucleoside binding; purine nucleoside binding; substrate-specific transmembrane transporter activity; transmembrane transporter activity; transporter activity
Process: ATP biosynthetic process; cation transport; cellular nitrogen compound metabolic process; di-, tri-valent inorganic cation transport; divalent metal ion transport; establishment of localization; ion transport; magnesium ion transport; metabolic process; nitrogen compound metabolic process; nucleobase, nucleoside and nucleotide metabolic process; nucleobase, nucleoside, nucleotide and nucleic acid metabolic process; nucleoside phosphate metabolic process; nucleotide metabolic process; purine nucleoside triphosphate biosynthetic process; purine nucleotide biosynthetic process; purine nucleotide metabolic process; purine ribonucleoside triphosphate biosynthetic process; transport